A compound

Properties:
  Formula: C7H12NO6R

Reactions:
  ATP + this compound <=> ADP + N-Acyl-D-mannosamine 6-phosphate (R02650, EC 2.7.1.60)
  this compound + NAD+ <=> N-Acyl-D-mannosaminolactone + NADH + H+ (R02651, EC 1.1.1.233)
  N-Acyl-D-glucosamine <=> this compound (R02652, EC 5.1.3.8)

Name of this compound: N-Acyl-D-mannosamine
KEGG compound C00625

Comment:
  Generic compound in reaction hierarchy

Cross-references:
  PubChem: 3898
